clic6 (ZFIN:ZDB-GENE-121214-172)
GO-CAM causal activity model. Organism: Danio rerio.

Other statements:
- clic6 (located in cytoplasm) [direct assay: PMID 25139857]
- clic6 (located in nucleus) [direct assay: PMID 25139857]